Candidate Homo sapiens genes, from OCR of the figure and alias matching: SLC31A1, SCFD1, RGL2, ABI3, ABI1, ABI2

Caption: Fig. 1. Three hormone signalling pathways as defined by genetic and molecular analysis. A, In the absence of ethylene the family of ethylene receptors (ETR1, ETR2, ERS1, ERS2, EIN4) activates CTR1, which in turn represses the positive membrane protein regulator EIN2. Addition of ethylene inactivates the ethylene receptors resulting in inactivation of CTR1 thereby releasing EIN2 to activate EIN3. The EIN3 transcription factor binds to regulatory sequences in the promoter of ethylene‐regulated genes inducing transcription. B, A receptor for ABA has not been defined. However, genetically downstream of ABA reception, dephosphorylation (ABI1/2), protein farnesylation (ERA1) and RNA processing (ABH1) are all required to attenuate the ABA signal. At the bottom of the pathway three transcription factors (ABI3, ABI4, ABI5) are responsible for at least seed sensitivity to ABA. C, The receptor for GA has not been defined. However, in the absence of GA a family of transcription factors (GAI, RGA, RGL1 and RGL2) inhibits various GA‐mediated responses. Through unknown mechanisms, GA antagonizes these proteins resulting in expression of GA‐regulated genes. SLY1 and SPY are also thought to regulate these transcriptional repressors. Green molecules indicate transcription factors, blue molecules indicate signalling intermediates, and yellow molecules represent receptors. Arrows represent positive regulation and bars represent negative regulation.
Paper: Cross‐talk in Plant Hormone Signalling: What Arabidopsis Mutants Are Telling Us. SONIA GAZZARRINI, et al. Ann Bot. 2003 May;91(6):605-612. PMC4242347, F1
Pathway figure: Cross‐talk in Plant Hormone Signalling: What Arabidopsis Mutants Are Telling Us
